Caption: The pathway of carnitine undergoing β-oxidation in the body to release ATP and exert its function. FATP: Fatty Acid Transport Proteins, FAT/CD36: Fatty Acid Translocase, FABPpm: Plasma Membrane Fatty Acid Binding Proteins, ACSs: Acyl-CoA Synthases, CPT-1: Carnitine Palmitoyl Transferase 1, OCTN2: Organic Cation/Carnitine Transporter 2, CPT-2: Carnitine Palmitoyl Transferase 2, CACT: Carnitine-Acylcarnitine Translocase
Paper: Microbiome and metabolome integrated analysis: exploring potential diagnostic approaches for Parkinson’s disease using tongue coating samples. Runjuan Yang, et al. Front Microbiol. 2025 Jul 29;16(NA). PMC12339516, F10
Pathway figure: Pathway of carnitine undergoing Beta-oxidation in the body to release ATP and exert its function
